Molybdopterin biosynthesis in Mycobacterium sp. (strain JLS)

Class: Cofactor biosynthesis

Member: GTP 3',8-cyclase, gene moaA (Mjls_4860), UniProt A3Q648, EC 4.1.99.22
  GTP + AH2 + S-adenosyl-L-methionine = (8S)-3',8-cyclo-7,8-dihydroguanosine 5'-triphosphate + 5'-deoxyadenosine + L-methionine + A + H(+) [RHEA:49576]
  Cofactors: [4Fe-4S] cluster
  Evidence for the pathway: by sequence model
